# G protein complex (CACNA1A, GNB1, GNG2)

Organism: Bos taurus
Source: CORUM
Cell line: brain
Purification: far western blotting
Reference: PMID 9238069

The direct interaction of the G proteins (beta, gamma) with the Ca-channel alpha 1 subunit is responsible for the channel inhibition by G protein-coupled receptors.

Subunits (3):
- CACNA1A (calcium voltage-gated channel subunit alpha1 A): Calcium channel, voltage-dependent, P/Q type, Cav2.1 alpha 1A subunit
- GNB1 (G protein subunit beta 1): Guanine nucleotide-binding protein G
- GNG2 (G protein subunit gamma 2): Guanine nucleotide-binding protein G

Functions: G-protein coupled receptor signaling pathway
